Automatic matches of the figure's words to Homo sapiens gene names (unchecked): BACE1, CLTA, TG, CLTC, CLTB, APP

Caption: APP and BACE are sorted through the TGN–cell surface–endosome network. The coat complex, clathrin, controls the transport from both the cell surface and the TGN to the endosome (solid black arrows). The retromer instead controls the reverse transport from the endosome to the TGN (dashed arrow). APP and BACE interact within the endosomal system, representing the first step of the amyloidogenic pathway. SORL1 modulates the sorting of APP. When SORL1 is absent, APP holoprotein is switched away from the recycling pathway through the retromer but is instead directed into the β-secretase cleavage pathway (white arrow), thereby increasing APP's Aβ production. Subsequently, APP enters the γ-secretase cleavage pathway to generate Aβ.BACE: β-secretase; TGN: Trans-Golgi network.
Paper: The role of intracellular trafficking and the VPS10d receptors in Alzheimer's disease. Christiane Reitz. Future Neurol. ;7(4):423-431. PMC3524993, F1
Pathway figure: The role of intracellular trafficking and the VPS10d receptors in Alzheimer's disease
